Arachidonic acid metabolism in an organism that the file does not name
Subsystem of OptFlux repository model iCyh755, a genome-scale metabolic model of an organism that the file does not name. It holds 3 reactions and 2 genes.
The model file names no subsystems; reactions are grouped by the subsystem or pathway that their identifiers have in BiGG, VMH, KEGG or MetaCyc, so a group may be only a fragment of its pathway.

reaction | equation | compartment | EC | gene rule | PMID
Arachidonate:oxygen 15-oxidoreductase | O2 + Arachidonate => 15(S)-HPETE | cytosol | 1.13.11.33 | Cyan8802_3014 | -
Glutathione: 15-HPETE oxidoreductase | 2 GSH + 15(S)-HPETE => H2O + Oxidized glutathione + 15(S)-HETE | cytosol | 1.11.1.9 | Cyan8802_3973 | -
Glutathione: 5-HPETE oxidoreductase | 2 GSH + 5(S)-HPETE => H2O + Oxidized glutathione + 5-HETE | cytosol | 1.11.1.9 | Cyan8802_3973 | -